Pathway: glutathione biosynthesis
Organism: Oryza sativa subsp. indica (Rice)

Class: Sulfur metabolism

Sub-pathway: glutathione from L-cysteine and L-glutamate
Step 1 of 2: Glutamate--cysteine ligase A, chloroplastic, gene GSH1-1, UniProt Q8GU95, EC 6.3.2.2
  L-cysteine + L-glutamate + ATP = gamma-L-glutamyl-L-cysteine + ADP + phosphate + H(+) [RHEA:13285]
  Location: Plastid, chloroplast
Step 1 of 2: Glutamate--cysteine ligase B, chloroplastic, gene GSH1-2, UniProt A2YL07, EC 6.3.2.2
  L-cysteine + L-glutamate + ATP = gamma-L-glutamyl-L-cysteine + ADP + phosphate + H(+) [RHEA:13285]
  Location: Plastid, chloroplast
